PIK3C3
Organism: Homo sapiens

Complexes listed under this subunit:
- PIK3C3 x5 [PDB; PDB:5enn, PDB:3ihy, PDB:3ls8, PDB:7rsv, PDB:7rsp, PDB:8rxr]
- Phosphatidylinositol 3-kinase complex (PIK3C3, PIK3R4): PIK3C3, PIK3R4 [CORUM, Compleat, KEGG-MEDICUS; PMID 7628435]